Reaction catalysed:
- a 3'-unsubstituted flavone + reduced [NADPH--hemoprotein reductase] + O2 = a 3'-hydroxyflavone + oxidized [NADPH--hemoprotein reductase] + H2O + H(+)
Rhea reactions: a 3'-unsubstituted flavone + reduced [NADPH--hemoprotein reductase] + O2 = a 3'-hydroxyflavone + oxidized [NADPH--hemoprotein reductase] + H2O + H(+) (RHEA:16337)
Cofactors recorded on its proteins: heme (5)
Pathways recorded on its proteins:
- Secondary metabolite biosynthesis; flavonoid biosynthesis (4)
- Flavonoid metabolism (1)

Swiss-Prot proteins (5 in 4 organisms):
- Arabidopsis thaliana (Mouse-ear cress): CYP75B1 (Q9SD85)
- Crocosmia x crocosmiiflora (Montbretia) (Crocosmia aurea x Crocosmia pottsii): CYP75B137 (A0A4D6Q415)
- Oryza sativa subsp. japonica (Rice): CYP75B3 (Q7G602), CYP75B4 (Q8LM92)
- Petunia hybrida (Petunia): CYP75B2 (Q9SBQ9)

This is EC 1.14.14.82, flavonoid 3'-monooxygenase.
Other names: CYP75B1; flavonoid 3'-hydroxylase
Class: Oxidoreductases (EC 1.-.-.-) > Acting on paired donors, with incorporation or reduction of molecular oxygen. The oxygen incorporated need not be derived from O2 (EC 1.14.-.-) > With reduced flavin or flavoprotein as one donor, and incorporation of one atom of oxygen (EC 1.14.14.-)
Comments:
- A cytochrome P450 (heme-thiolate) protein found in plants.
- Acts on a number of flavonoids, including the flavanone naringenin and the flavone apigenin.
- Does not act on 4-coumarate or 4-coumaroyl-CoA.
- Formerly EC 1.14.13.21.
